IgE-Induced Mast Cell Activation Is Suppressed by Dihydromyricetin through the Inhibition of NFKB Signaling Pathway
IgE-Induced Mast Cell Activation Is Suppressed by Dihydromyricetin through the Inhibition of NF-κB Signaling Pathway. Tsong-Min Chang, et al. Molecules. 2021 Jul;26(13):3877. PMC8270306, F6

Proposed mechanism by which DHM diminishes IgE-stimulated cell proliferation, cytokine production, and degranulation in KU812 cells.

Possible Homo sapiens genes, matched automatically to the figure's text: NFKB1, RELA, RELB, REL, NFKB2, STAT5A, STAT5B, SYT1, GORASP1, WNK1, IL6, TNF, TPSAB1, TPSB2, TPSD1, TPSG1
